Caption: The mechanistic pathway for synthesis of superabsorbent composite (SAPC).
Paper: Kaolin-Enhanced Superabsorbent Composites: Synthesis, Characterization and Swelling Behaviors. Mengna Chen, et al. Polymers (Basel). 2021 Apr;13(8):1204. PMC8068199, SF2
Pathway figure: Kaolin-Enhanced Superabsorbent Composites: Synthesis, Characterization and Swelling Behaviors
